OR5K1 (Homo sapiens): relations recorded in Comparative Toxicogenomics Database

OR5K1 is affected by aflatoxin B1 [PMID 27153756]; benzo[a]pyrene [PMID 27901495]; valproic acid [PMID 29154799].